Regulator: 3-iodo-L-tyrosine
Type: small molecule
Organism: Homo sapiens
Identifier: CHEBI:27847

Targets:
- 3-iodo-L-tyrosine (small molecule) up-regulates the quantity of 3,3',5'-triiodothyronine (small molecule) as its precursor. PMID 28153798
- 3-iodo-L-tyrosine (small molecule) up-regulates the quantity of 3,5-diiodo-L-tyrosine (small molecule) as its precursor. PMID 28153798
- 3-iodo-L-tyrosine (small molecule) up-regulates the quantity of L-alanine zwitterion (small molecule) as its precursor. PMID 28153798
- 3-iodo-L-tyrosine (small molecule) up-regulates the quantity of L-tyrosine zwitterion (small molecule) as its precursor. PMID 28153798
- 3-iodo-L-tyrosine (small molecule) up-regulates the quantity of iodide (small molecule) as its precursor. PMID 28153798